Relations of Homo sapiens ATXN3 in PhosphoSitePlus, through Pathway Commons

ATXN3 has its phosphorylation controlled by CSNK2A1 [PMID 19542537]; GSK3B [PMID 17434145, 27251275].